RBL1 (RB transcriptional corepressor like 1)
Homo sapiens, CollecTRI2

Regulator class: candidate transcription cofactor
Content: signed links from curated resources and from text mining of abstracts (ExTRI2); counts in brackets are statements of an increase or a decrease

Activated targets (16):
- ALPL (alkaline phosphatase, biomineralization associated): ExTRI2 (4 up, 0 down); PMID 25182511
- APOBEC3B (apolipoprotein B mRNA editing enzyme catalytic subunit 3B): ExTRI2; PMID 30723127
- AR (androgen receptor): ExTRI2; PMID 17178887, 23853093
- CDC6 (cell division cycle 6): ExTRI2; PMID 23624920
- CDK1 (cyclin dependent kinase 1): ExTRI2; PMID 8223441
- CDKN1A (cyclin dependent kinase inhibitor 1A): ExTRI2 (2 up, 0 down); PMID 10852958, 7777529
- CGA (glycoprotein hormones, alpha polypeptide): ExTRI2; PMID 8891337
- COL1A2 (collagen type I alpha 2 chain): ExTRI2; PMID 9242631
- F3 (coagulation factor III, tissue factor): ExTRI2 (3 up, 0 down); PMID 10918592
- IVL (involucrin): ExTRI2; PMID 9747874
- MEG3 (maternally expressed 3): ExTRI2; PMID 27832204
- PCNA (proliferating cell nuclear antigen): ExTRI2 (4 up, 6 down); PMID 9445010, 8093222, 9819431, 10336433, 10082561
- POMC (proopiomelanocortin): ExTRI2; PMID 15701640
- RB1 (RB transcriptional corepressor 1): ExTRI2 (2 up, 1 down); PMID 16672052, 16271529, 20100864, 32071286
- RUNX2 (RUNX family transcription factor 2): ExTRI2; PMID 12086466
- SFTPD (surfactant protein D): ExTRI2; PMID 11596110

Repressed targets (36):
- CDK2 (cyclin dependent kinase 2): ExTRI2 (0 up, 3 down); PMID 15631990, 22286767, 9710622
- MYC (MYC proto-oncogene, bHLH transcription factor): ExTRI2, TRRUST (2 up, 14 down); PMID 17132729, 9797456, 12150900, 23775125, 8076603, 14716294, 8661722, 8146655 and 7 more
- CDKN2B (cyclin dependent kinase inhibitor 2B): ExTRI2; PMID 9144170
- CCNA2 (cyclin A2): ExTRI2, TRRUST (4 up, 6 down); PMID 8642699, 8972221, 10713176, 15122341, 10082561, 9710622, 9819431, 10086336
- PRDM16 (PR/SET domain 16): ExTRI2; PMID 28535373
- NOTCH1 (notch receptor 1): ExTRI2; PMID 15353549
- POTEF (POTE ankyrin domain family member F): ExTRI2; PMID 9252373
- TERT (telomerase reverse transcriptase): ExTRI2; PMID 18818403
- SLC1A5 (solute carrier family 1 member 5): ExTRI2; PMID 23353822
- CLSPN (claspin): ExTRI2 (0 up, 2 down); PMID 17251008
- E2F4 (E2F transcription factor 4): ExTRI2 (1 up, 2 down); PMID 12006580, 9724731, 7958924, 27567532
- CHEK1 (checkpoint kinase 1): ExTRI2 (0 up, 2 down); PMID 17251008
- RBL2 (RB transcriptional corepressor like 2): ExTRI2; PMID 10951581
- SKP2 (S-phase kinase associated protein 2): ExTRI2 (0 up, 9 down); PMID 15631990, 21630295, 22286767
- PPARGC1A (PPARG coactivator 1 alpha): ExTRI2 (0 up, 3 down); PMID 20713602, 16271529
- MYBL2 (MYB proto-oncogene like 2): ExTRI2 (2 up, 5 down); PMID 8621601, 12147683, 8806697, 8910512, 9426463, 8112300, 11464857
- E2F1 (E2F transcription factor 1): ExTRI2 (3 up, 5 down); PMID 28289097, 11313936, 8413230, 26660119, 7561751, 23853093
- CTNNB1 (catenin beta 1): ExTRI2; PMID 15188427
- E2F2 (E2F transcription factor 2): ExTRI2; PMID 27567532
- CDC25A (cell division cycle 25A): ExTRI2 (1 up, 1 down); PMID 10373518
- FN1 (fibronectin 1): ExTRI2; PMID 7756178
- CKS1BP7 (CDC28 protein kinase regulatory subunit 1B pseudogene 7): ExTRI2; PMID 18418057
- TP53 (tumor protein p53): ExTRI2 (1 up, 1 down); PMID 23706820, 23145321
- TFDP1 (transcription factor Dp-1): ExTRI2, TRRUST (0 up, 3 down); PMID 8223441, 7685208
- MET (MET proto-oncogene, receptor tyrosine kinase): ExTRI2; PMID 9464541
- PLK1 (polo like kinase 1): ExTRI2; PMID 15827088
- HES1 (hes family bHLH transcription factor 1): ExTRI2 (0 up, 2 down); PMID 17591923
- BRCA1 (BRCA1 DNA repair associated): ExTRI2, TRRUST, TFactS (0 up, 4 down); PMID 17106239
- LGALS4 (galectin 4): ExTRI2; PMID 7561751
- DHFR (dihydrofolate reductase): ExTRI2 (1 up, 1 down); PMID 12588981, 8223441
- TGFB1 (transforming growth factor beta 1): ExTRI2; PMID 9205103
- H2AC8 (H2A clustered histone 8): TRRUST; PMID 8628255
- CDT1 (chromatin licensing and DNA replication factor 1): ExTRI2; PMID 14990995
- RANBP1 (RAN binding protein 1): ExTRI2; PMID 8845298
- LHCGR (luteinizing hormone/choriogonadotropin receptor): ExTRI2 (0 up, 6 down); PMID 16943418, 18596044, 19464346
- PAICS (phosphoribosylaminoimidazole carboxylase and phosphoribosylaminoimidazolesuccinocarboxamide synthase): ExTRI2; PMID 7491786

Targets with no sign in the literature, given a negative sign by the database's default rules (8):
- COL5A2 (collagen type V alpha 2 chain): ExTRI2; PMID 23167388
- TP63 (tumor protein p63): ExTRI2; PMID 17486638
- TP73 (tumor protein p73): ExTRI2; PMID 17486638
- EGFR (epidermal growth factor receptor): ExTRI2; PMID 7756178
- MYCN (MYCN proto-oncogene, bHLH transcription factor): ExTRI2; PMID 16931907
- PLA2G1B (phospholipase A2 group IB): ExTRI2; PMID 7756178
- FGF2 (fibroblast growth factor 2): ExTRI2; PMID 19564414
- NOLC1 (nucleolar and coiled-body phosphoprotein 1): ExTRI2; PMID 16672052
